Reaction: 1-Phosphatidyl-1D-myo-inositol 3-phosphate (MNXM1105904) + H(+) (MNXM1) + H2O (WATER) = 1-Phosphatidyl-D-myo-inositol (MNXM730330) + phosphate (MNXM9)
Mass and charge balanced.

The same reaction in each source database:
- KEGG: 1-Phosphatidyl-1D-myo-inositol 3-phosphate + H2O <=> 1-Phosphatidyl-D-myo-inositol + Orthophosphate

Names: 1-phosphatidyl-1D-myo-inositol 3-phosphate 3-phosphohydrolase; phosphatidylinositol-3-phosphatase; phosphatidylinositol-3,4,5-trisphosphate 3-phosphatase
EC numbers: 3.1.3.64 (phosphatidylinositol-3-phosphatase); 3.1.3.67 (phosphatidylinositol-3,4,5-trisphosphate 3-phosphatase)
Source identifiers: KEGG R03363
MetaNetX MNXR146028
